# probable ATP-binding component of ABC transporter (PA3212)

Organism: Pseudomonas aeruginosa PAO1
Location: Cytoplasmic Membrane
Specific function: ATP binding, ATPase activity

## Gene Ontology
Function: ATP binding; ATPase activity